Reaction: XXXG xyloglucan oligosaccharide (MNXM5333) + XLLG xyloglucan oligosaccharide (MNXM9238) + XLXG xyloglucan oligosaccharide (MNXM9239) + XXLG xyloglucan oligosaccharide (MNXM9240) = Xyloglucan (MNXM737856) + H2O (WATER)
Not balanced or not checked.

The same reaction in each source database:
- ModelSEED: H2O + Xyloglucan = XXXG xyloglucan oligosaccharide + XXLG xyloglucan oligosaccharide + XLXG xyloglucan oligosaccharide + XLLG xyloglucan oligosaccharide

Names: RXN-12397.c; xyloglucan-specific endo-processive beta-1,4-glucanase
EC numbers: 3.2.1.155 (xyloglucan-specific endo-processive beta-1,4-glucanase)
Source identifiers: ModelSEED rxn22866
MetaNetX MNXR176402
